# CKS1B
Organism: Homo sapiens

Complexes listed under this subunit:
1. CKS1B x2 [PDB; PDB:1dkt, PDB:1dks]
2. CDH1-CKS1B complex: CDH1, CKS1B [CORUM, Compleat; PMID 15014502]